Organism: Arabidopsis thaliana
Source: ATRM (Arabidopsis Transcriptional Regulatory Map)

Activated targets (13):
- AT1G03940, HXXXD-type acyl-transferase family protein: PMID 15807784
- MYB3 (AT1G22640), myb domain protein 3: PMID 19192188
- MYB90 (AT1G66390), myb domain protein 90: PMID 18532978, 19192188
- TTG2 (AT2G37260), WRKY family transcription factor family protein: PMID 17766401
- AT3G29590, HXXXD-type acyl-transferase family protein: PMID 15807784
- TT5 (AT3G55120), Chalcone-flavanone isomerase family protein: PMID 15807784
- TT8 (AT4G09820), basic helix-loop-helix (bHLH) DNA-binding superfamily protein: PMID 18532978, 16709193, 18532977
- AT4G14090, UDP-Glycosyltransferase superfamily protein: PMID 15807784, 16010003
- TT4 (AT5G13930), Chalcone and stilbene synthase family protein: PMID 15807784, 16640595
- UGT78D2 (AT5G17050), UDP-glucosyl transferase 78D2: PMID 15807784, 16010003
- GSTF12 (AT5G17220), glutathione S-transferase phi 12: PMID 19192188
- DFR (AT5G42800), dihydroflavonol 4-reductase: PMID 18532977, 17181777
- AT5G54060, UDP-glucose:flavonoid 3-o-glucosyltransferase: PMID 15807784, 16010003

Repressed targets (1):
- SCPL10 (AT2G23000), serine carboxypeptidase-like 10: PMID 17600138

Regulon: MYB75 regulon
Regulator gene: AT1G56650, production of anthocyanin pigment 1
